SNRPG (small nuclear ribonucleoprotein polypeptide G)
Signalling relations curated in SPIKE. Organism: Homo sapiens.

- Member of: snRNP Sm core complex (complex); U7 snRNP-specific Sm core complex (complex)
- Interacts with: CEP126 (Y2H) [PMID 16169070, 17145710]; TLE1 (IP) [PMID 16169070]; GDF9 (IP) [PMID 16169070]; CD2BP2 (Y2H) [PMID 17145710, 17353931]; TACC1 (Y2H) [PMID 17145710]; VCL (IP) [PMID 16189514]; SF3A2 [PMID 17332742]; SNRPE (IP) [PMID 9417867, 16189514]; SMN2 [PMID 9323129]; RNPS1 (Y2H) [PMID 17145710]; ERG28 (IP) [PMID 16169070]; DDIT4L (IP) [PMID 16189514]; DDX20 (IP) [PMID 16189514]; SNRPD3 (Y2H) [PMID 9417867]; CRMP1 (IP) [PMID 16169070]; COPS6 (IP) [PMID 16169070]